Operon: yugU->yuzH operon
Species: Bacillus subtilis 168
Database: SubtiWiki

Genes in order:
1. yugU (BSU_31280): unknown
2. yuzH (BSU_31279): unknown

Sigma factor: sigB, sigE
Repressed by: spoIIID
